Centrin-2 (gene CETN2, UniProt P41208, HMDBP07583); also called Caltractin isoform 1

Organism: Homo sapiens
Location: Cytoplasm; cytoskeleton; centrosome; centriole
General function: Involved in calcium ion binding
Specific function: Plays a fundamental role in microtubule-organizing center structure and function. Required for centriole duplication and correct spindle formation. Has a role in regulating cytokinesis and genome stability via cooperation with CALM1 and CEP110
Domains: efhand (PF00036)

Associated metabolites:
Calcium; Cyclobutane

Gene Ontology:
Function: nucleoside-triphosphatase activity; pyrophosphatase activity; cation binding; atpase activity; atpase activity, coupled; atp-dependent helicase activity; hydrolase activity, acting on acid anhydrides; ion binding; metal ion binding; binding; catalytic activity; hydrolase activity; nucleoside binding; purine nucleoside binding; adenyl nucleotide binding; adenyl ribonucleotide binding; atp binding; nucleic acid binding; calcium ion binding; hydrolase activity, acting on acid anhydrides, in phosphorus-containing anhydrides

References:
PMID 14702039, PMID 15489334, PMID 18669648, PMID 17081983, PMID 17287340, PMID 10854409, PMID 16760425, PMID 8248209, PMID 12176356, PMID 16956364, PMID 12578356, PMID 16411764, PMID 16533048, PMID 16627479